Curated chemical-gene interactions, Comparative Toxicogenomics Database
Organism: Rattus norvegicus

Interactions in context:
- [the compound co-treated with Deoxycholic Acid] results in decreased expression of NR1H4 mRNA (PMID 28391356)
- [the compound co-treated with Deoxycholic Acid] results in decreased expression of SLC10A1 mRNA (PMID 28391356)

Effects on cell and tissue processes:
- [[the compound co-treated with Deoxycholic Acid] results in increased susceptibility to Chlorpromazine] which results in decreased ATP biosynthetic process, in Liver (PMID 28391356)

Compound: Cholic Acids (MeSH D002793)
